Glycerophospholipid metabolism in Campylobacter jejuni subsp. jejuni serotype O:23/36 (strain 81-176)

Class: Membrane lipid metabolism

Member: Glycerol-3-phosphate dehydrogenase [NAD(P)+], gene gpsA (CJJ81176_1211), UniProt A1W0I0, EC 1.1.1.94
  dihydroxyacetone phosphate + NADH + H(+) => sn-glycerol 3-phosphate + NAD(+) [RHEA:11092]
  dihydroxyacetone phosphate + NADPH + H(+) => sn-glycerol 3-phosphate + NADP(+) [RHEA:11096]
  Location: Cytoplasm
  Evidence for the pathway: by sequence model
